Xpnpep1: innate immunity interactions
Curated in InnateDB. Organism: Mus musculus.

- Eed interacts with Xpnpep1 (physical association). coimmunoprecipitation, stem cell, embryo, PMID 24457600; affinity chromatography technology, PMID 24457600